Candidate Homo sapiens genes, from OCR of the figure and alias matching: GSK3B, PTK2, AKT2, SI, IKBKB, MTOR, RAF1, MAPK3, MAP2K2, FGFR4, FGFR3, ARAF, PAK4, EPHA2

Caption: BC subtype-specific EV protein kinase networks. a Component of the Focal adhesion-PI3K-Akt-mTOR signaling pathway, and b components of the ErbB signaling pathway, visualized using PhosphoPath. Quantitative information for each EV subtype is featured in the accompanying boxes. Each box represents the median phosphosite intensity. The lines between nodes mark protein–protein interactions reported in Biogrid. Kinase-substrate interactions from PhosphositePlus are visualized by an arrow
Paper: Proteomic profiling of extracellular vesicles allows for human breast cancer subtyping. Stamatia Rontogianni, et al. Commun Biol. 2019;2:325. PMC6722120, F4
Pathway figure: BC subtype-specific EV protein kinase networks
